Pathway: (R)-pantothenate biosynthesis
Organism: Herminiimonas arsenicoxydans

Class: Cofactor biosynthesis

Sub-pathway: beta-alanine from L-aspartate
Step 1 of 1: Aspartate 1-decarboxylase, gene panD (HEAR0328), UniProt A4G215, EC 4.1.1.11
  L-aspartate + H(+) = beta-alanine + CO2 [RHEA:19497]
  Cofactors: pyruvate
  Location: Cytoplasm
  Function: Catalyzes the pyruvoyl-dependent decarboxylation of aspartate to produce beta-alanine.
  Evidence for the pathway: by sequence model

Sub-pathway: (R)-pantothenate from (R)-pantoate and beta-alanine
Step 1 of 1: Pantothenate synthetase, gene panC (HEAR0974), UniProt A4G3S0, EC 6.3.2.1
  (R)-pantoate + beta-alanine + ATP = (R)-pantothenate + AMP + diphosphate + H(+) [RHEA:10912]
  Location: Cytoplasm
  Evidence for the pathway: by sequence model
